Ligand: EPCAM
Organism: Homo sapiens
Protein name: Epithelial cell adhesion molecule

Receptors in cell-cell communication lists:
1. CLDN1 (Claudin-1): listed by Cellinker (via LIANA), NicheNet v2
2. CLDN7 (Claudin-7): listed by Cellinker (via LIANA), NicheNet v2
3. EPCAM (Epithelial cell adhesion molecule): listed by connectomeDB2020; plasma membrane ligand; PMID 25163760